fibinb (ZFIN:ZDB-GENE-050417-423)
Organism: Danio rerio
Type: Gene Ontology causal activity model

Annotated activities:
- fibinb acts causally upstream of or within embryonic pectoral fin morphogenesis [PMID 17196583]
- fibinb has no recorded molecular function [GO_REF:0000015]
Other statements:
- fibinb (located in Golgi apparatus) [PMID 17196583]